# LTB+LTBR
Organism: Homo sapiens

Ligands in cell-cell communication lists:
- LTA (Lymphotoxin-alpha): listed by Cellinker (via LIANA)